NUP53, Nup53p (Saccharomyces cerevisiae S288c)

Lipid-related gene in the LIPID MAPS Proteome Database (LMP007256). Gene ID 855184. UniProt Q03790.

Synonyms: -
Function: Functions as a component of the nuclear pore complex (NPC). NPC components, collectively referred to as nucleoporins (NUPs), can play the role of both NPC structural components and of docking or interaction partners for transiently associated nuclear transport factors. Active directional transport is assured by both, a Phe-Gly (FG) repeat affinity gradient for these transport factors across the NPC and a transport cofactor concentration gradient across the nuclear envelope (GSP1 and GSP2 GTPases associated predominantly with GTP in the nucleus, with GDP in the cytoplasm). NUP53 may play an important role in cell cycle regulation by inhibiting PSE1 transport functions during mitosis and sequestration of MAD1-MAD2 in a cell cycle-dependent manner. It also seems to play an important role in de novo NPC assembly by associating with nuclear membranes and driving their proliferation. {ECO:0000269 PubMed:11352933, ECO:0000269 PubMed:12403813, ECO:0000269 PubMed:12473689, ECO:0000269 PubMed:12604785, ECO:0000269 PubMed:14697200, ECO:0000269 PubMed:9864357}.
Ptm: Phosphorylated by CDC28. {ECO:0000269 PubMed:14574415, ECO:0000269 PubMed:18407956, ECO:0000269 PubMed:19779198, ECO:0000269 PubMed:9864357}.
Similarity: Contains 1 RRM Nup35-type domain
Similarity: Contains 1 RRM Nup35-type domain. {ECO:0000255 PROSITE-ProRule:PRU00804}.
Subcellular Location: Nucleus, nuclear pore complex. Nucleus membrane; Peripheral membrane protein; Cytoplasmic side. Nucleus membrane; Peripheral membrane protein; Nucleoplasmic side. Note=Symmetric distribution.
Subunit: The nuclear pore complex (NPC) constitutes the exclusive means of nucleocytoplasmic transport. NPCs allow the passive diffusion of ions and small molecules and the active, nuclear transport receptor-mediated bidirectional transport of macromolecules such as proteins, RNAs, ribonucleoparticles (RNPs), and ribosomal subunits across the nuclear envelope. The 55-60 MDa NPC is composed of at least 31 different subunits: ASM4, CDC31, GLE1, GLE2, NDC1, NIC96, NSP1, NUP1, NUP2, NUP100, NUP116, NUP120, NUP133, NUP145, NUP157, NUP159, NUP170, NUP188, NUP192, NUP42, NUP49, NUP53, NUP57, NUP60, NUP82, NUP84, NUP85, POM152, POM34, SEH1 and SEC1. Due to its 8-fold rotational symmetry, all subunits are present with 8 copies or multiples thereof. NUP53 interacts with MAD1-MAD2. During mitosis NUP53 changes its binding partner within the NPC from NUP170 to NIC96, exposing a high affinity binding site for the karyopherin PSE1, and retaining it in the NPC, while MAD2 is released. It forms a subcomplex with ASM4 and NDC1. {ECO:0000269 PubMed:10688190, ECO:0000269 PubMed:11283351, ECO:0000269 PubMed:9864357}.
GO function: nucleocytoplasmic transporter activity (IPI); phospholipid binding (IDA); single-stranded DNA binding (IDA)
GO process: mitotic nuclear division (IEA); mitotic spindle assembly checkpoint (IMP); mRNA transport (IEA); NLS-bearing protein import into nucleus (IMP); nuclear pore organization (IGI); positive regulation of transcription, DNA-templated (IDA); protein import into nucleus (IGI); regulation of mitosis (IMP); regulation of protein desumoylation (IMP)
GO component: nuclear pore (IDA); nuclear pore central transport channel (IDA); nuclear pore nuclear basket (IDA)
Domains: RNA-recognition motif (RRM) Nup35-type domain